A compound

Properties:
  Formula: (C4H6O2)n

This compound is Polyvinyl acetate.
KEGG compound C12282

Cross-references:
  CAS: 9003-20-7
  PubChem: 14426
  ChEBI: 32028
  NIKKAJI: J139.011B
